EC 1.1.99.2, 2-hydroxyglutarate dehydrogenase (SABIO-RK enzyme)
Other names: (S)-2-hydroxyglutarate:acceptor 2-oxidoreductase; alpha-ketoglutarate reductase; alpha-hydroxyglutarate dehydrogenase; L-alpha-hydroxyglutarate dehydrogenase; hydroxyglutaric dehydrogenase; alpha-hydroxyglutarate oxidoreductase; L-alpha-hydroxyglutarate:NAD+ 2-oxidoreductase; alpha-hydroxyglutarate dehydrogenase (NAD+ specific); (S)-2-hydroxyglutarate:(acceptor) 2-oxidoreductase
Class: Oxidoreductases > Acting on the CH-OH group of donors > With other acceptors

Reactions measured:
- (S)-2-Hydroxyglutarate + Acceptor <-> 2-Oxoglutarate + Reduced acceptor
- FAD + 2-Hydroxyglutarate <-> 2-Oxoglutarate + FADH2